Strigolactone biosynthesis

Organism: Oryza sativa
Source: Plant Reactome R-OSA-5367729; GO: strigolactone biosynthetic process (GO:1901601)

Strigolactones are carotenoid-derived phytohormones that have diverse roles in plant development and the regulation of various stressors. Strigolactones are synthesized from β-carotene through a series of enzymatic reactions involving DWARF27 (D27), D17, D10, and MORE AXILLARY GROWTH1 (MAX1).
Beta carotene cleavage occurs in the plastids, while carlactone to strigolactone conversion is in the cytosol.
PMID: 24464483, 23182342, 23424248

Parent pathway: Strigolactone signaling; Hormone signaling, transport, and metabolism

Steps (the source gives no order; links and order are inferred where one step's product is used by another):

Step 1. beta-carotene [plastid stroma]->9-cis-beta-carotene [plastid stroma]
Equation: beta-carotene => 9-cis-beta-carotene
Location: plastid stroma
Catalysed by: D27, cis-trans isomerase activity (EC 5.2)
Next: step 2

Step 2. 9-cis-beta-carotene [plastid stroma]->9-cis-10'-apo-beta-carotenal [plastid stroma]
Equation: 9-cis-beta-carotene + O2 => 9-cis-10'-apo-beta-carotenal + beta-ionone
Location: plastid stroma
Catalysed by: CCD7 (D17/HDT1), oxidoreductase activity, acting on single donors with incorporation of molecular oxygen, incorporation of two atoms of oxygen (EC 1.13.11)
Next: step 3

Step 3. 9-cis-10'-apo-beta-carotenal [plastid stroma]->(2E,4E,6E)-7-hydroxy-4-methylhepta-2,4,6-trienal [plastid stroma]
Equation: 9-cis-10'-apo-beta-carotenal + 2 O2 => (2E,4E,6E)-7-hydroxy-4-methylhepta-2,4,6-trienal + carlactone
Location: plastid stroma
Catalysed by: CCD8, oxidoreductase activity, acting on single donors with incorporation of molecular oxygen, incorporation of two atoms of oxygen (EC 1.13.11)
Where:
  CCD8 = any of CCD8 (LOC_Os01g54270) (CCD8B), CCD8 (LOC_Os01g38580) (CCD8A)
Next: step 4

Step 4. Transport of carlactone from plastid stroma to cytosol
Equation: carlactone [plastid stroma] => carlactone [cytosol]
This is a postulated event, carlactone or an intermediate is transported from plastid to cytosol
Next: step 5

Step 5. carlactone [cytosol]->strigolactone [cytosol]
Equation: carlactone => strigolactone
Location: cytosol
Catalysed by: MAX1-like, oxidoreductase activity, acting on paired donors, with incorporation or reduction of molecular oxygen, NAD(P)H as one donor, and incorporation of one atom of oxygen (EC 1.14.13)
Where:
  MAX1-like = any of MAX1-like ( LOC_Os01g50570), MAX1-like (LOC_Os01g50580), MAX1-like (LOC_Os02g12890) (Os02g0221900), MAX1-like (LOC_Os01g50590) (Os01g0701500), MAX1-like (LOC_Os01g50530), MAX1-like (LOC_Os01g50520)

Members (10): CCD7, CCD8A, CCD8B, D27, LOC_Os01g50520, LOC_Os01g50530, LOC_Os01g50570, LOC_Os01g50580, Os01g0701500, Os02g0221900